# Jamaicamide B
KEGG compound C18213

Properties:
Formula: C27H37ClN2O4
Exact mass: 488.2442
Mol weight: 489.04

Cross-references:
PubChem: 103061395
KNApSAcK: C00034558
NIKKAJI: J2.474.278D
